Sources of cysteine and cysteine-generated H2S in bacteria
Insights into multifaceted activities of CysK for therapeutic interventions. Pallavi Joshi, et al. 3 Biotech. 2019 Feb;9(2):44. PMC6339619, Fig. 1

Sources of cysteine and cysteine-generated H2S in bacteria. Cysteine in bacteria is produced from—(i) l-serine via classical de novo biosynthetic pathway (ii) l-methionine via reverse transsulfuration pathway that involves conversion of Met to S-adenosyl-methionine, followed by generation of S-adenosyl-homocysteine (SAH) which is cleaved to l-homocysteine either by SAH-hydrolase or by successive action of SAH-nucleosidase and S-ribosyl-homocysteinase (LuxS). Subsequently, PLP-dependent enzyme, cystathionine β-synthase (CBS) catalyses the condensation of homocysteine and serine to form l-cystathionine which is converted by cystathionine γ-lyase (CGL) to cysteine, α-ketobutyrate (α-KB) and ammonia (Thomas and Surdin-Kerjan ; Guédon et al. ) (iii) peptides (cystathione) and (iv) direct intake of extracellular cystine via ABC transporters. Enzymatic biogenesis of H2S mainly involves CBS, CGL, and 3-MGT/CAT routes. The schematic figure depicts all enzymes as monomers without any relevance to the biologically active oligomeric form. Thin arrows in the figure represent release of a by-product. Inset depicts formation of CSC under varying cellular availability of OAS. In absence, CysK and CysE form CSC where the activity of CysK is inhibited and there is no production of cysteine. Once OAS starts accumulating, the complex dissociates to release CysK for cysteine production
